EC 2.1.1.201: 2-methoxy-6-polyprenyl-1,4-benzoquinol methylase

Other names: COQ5
Class: Transferases (EC 2.-.-.-) > Transferring one-carbon groups (EC 2.1.-.-) > Methyltransferases (EC 2.1.1.-)
Reaction catalysed:
- a 2-methoxy-6-(all-trans-polyprenyl)benzene-1,4-diol + S-adenosyl-L-methionine = a 5-methoxy-2-methyl-3-(all-trans-polyprenyl)benzene-1,4-diol + S-adenosyl-L-homocysteine + H(+)
Rhea reactions: 2-methoxy-6-(all-trans-octaprenyl)benzene-1,4-diol + S-adenosyl-L-methionine = 5-methoxy-2-methyl-3-(all-trans-octaprenyl)benzene-1,4-diol + S-adenosyl-L-homocysteine + H(+) (RHEA:27774); a 2-methoxy-6-(all-trans-polyprenyl)benzene-1,4-diol + S-adenosyl-L-methionine = a 5-methoxy-2-methyl-3-(all-trans-polyprenyl)benzene-1,4-diol + S-adenosyl-L-homocysteine + H(+) (RHEA:28286); 2-methoxy-6-(all-trans-hexaprenyl)benzene-1,4-diol + S-adenosyl-L-methionine = 5-methoxy-2-methyl-3-(all-trans-hexaprenyl)benzene-1,4-diol + S-adenosyl-L-homocysteine + H(+) (RHEA:44752); 2-methoxy-6-(all-trans-heptaprenyl)benzene-1,4-diol + S-adenosyl-L-methionine = 5-methoxy-2-methyl-3-(all-trans-heptaprenyl)benzene-1,4-diol + S-adenosyl-L-homocysteine + H(+) (RHEA:44756); 2-methoxy-6-(all-trans-nonaprenyl)benzene-1,4-diol + S-adenosyl-L-methionine = 5-methoxy-2-methyl-3-(all-trans-nonaprenyl)benzene-1,4-diol + S-adenosyl-L-homocysteine + H(+) (RHEA:44760); 2-methoxy-6-(all-trans-decaprenyl)benzene-1,4-diol + S-adenosyl-L-methionine = 5-methoxy-2-methyl-3-(all-trans-decaprenyl)benzene-1,4-diol + S-adenosyl-L-homocysteine + H(+) (RHEA:44764)
Comments:
- This enzyme is involved in ubiquinone biosynthesis.
- Ubiquinones from different organisms have a different number of prenyl units (for example, ubiquinone-6 in Saccharomyces, ubiquinone-9 in rat and ubiquinone-10 in human), and thus the natural substrate for the enzymes from different organisms has a different number of prenyl units.
- However, the enzyme usually shows a low degree of specificity regarding the number of prenyl units.
- For example, when the COQ5 gene from Saccharomyces cerevisiae is introduced into Escherichia coli, it complements the respiratory deficiency of an ubiE mutant.
- The bifunctional enzyme from E.coli also catalyzes the methylation of demethylmenaquinol-8 (this activity is classified as EC 2.1.1.163).
Pathways recorded on its proteins:
- Cofactor biosynthesis; ubiquinone biosynthesis (285)
- Quinol/quinone metabolism; menaquinone biosynthesis; menaquinol from 1,4-dihydroxy-2-naphthoate (269)

Swiss-Prot proteins (285 in 285 organisms):
- Acidiphilium cryptum (strain JF-5): ubiE (A5FZ96)
- Agrobacterium fabrum (strain C58 / ATCC 33970) (Agrobacterium tumefaciens (strain C58)): ubiE (Q8UIH5)
- Arabidopsis thaliana (Mouse-ear cress): COQ5 (Q9LVC8)
- Azotobacter vinelandii (strain DJ / ATCC BAA-1303): ubiE (C1DHS2)
- Bartonella bacilliformis (strain ATCC 35685 / KC583 / Herrer 020/F12,63): ubiE (A1UUE1)
- Bartonella henselae (strain ATCC 49882 / DSM 28221 / CCUG 30454 / Houston 1) (Rochalimaea henselae): ubiE (Q6G577)
- Bartonella quintana (strain Toulouse) (Rochalimaea quintana): ubiE (Q6G1I2)
- Bartonella tribocorum (strain DSM 28219 / CCUG 45778 / CIP 105476 / IBS 506): ubiE (A9ILA7)
- Bdellovibrio bacteriovorus (strain ATCC 15356 / DSM 50701 / NCIMB 9529 / HD100): ubiE (Q6MHQ3)
- Blochmanniella floridana: ubiE (Q7VRJ1)
- Blochmanniella pennsylvanica (strain BPEN): ubiE (Q491V7)
- Bordetella avium (strain 197N): ubiE (Q2KUG1)
- Bordetella bronchiseptica (strain ATCC BAA-588 / NCTC 13252 / RB50) (Alcaligenes bronchisepticus): ubiE (Q7WF12)
- Bordetella parapertussis (strain 12822 / ATCC BAA-587 / NCTC 13253): ubiE (Q7W3N6)
- Bordetella pertussis (strain Tohama I / ATCC BAA-589 / NCTC 13251): ubiE (Q7W0H1)
- Bos taurus (Bovine): COQ5 (Q0P5A2)
- Bradyrhizobium diazoefficiens (strain JCM 10833 / BCRC 13528 / IAM 13628 / NBRC 14792 / USDA 110): ubiE (Q89WD0)
- Bradyrhizobium sp. (strain BTAi1 / ATCC BAA-1182): ubiE (A5E888)
- Bradyrhizobium sp. (strain ORS 278): ubiE (A4YJH0)
- Brucella abortus (strain 2308): ubiE (Q2YJM4)
- Brucella abortus (strain S19): ubiE (B2SC50)
- Brucella abortus biovar 1 (strain 9-941): ubiE (Q576Q0)
- Brucella anthropi (strain ATCC 49188 / DSM 6882 / CCUG 24695 / JCM 21032 / LMG 3331 / NBRC 15819 / NCTC 12168 / Alc 37) (Ochrobactrum anthropi): ubiE (A6WYI0)
- Brucella canis (strain ATCC 23365 / NCTC 10854 / RM-666): ubiE (A9MCZ2)
- Brucella melitensis biotype 1 (strain ATCC 23456 / CCUG 17765 / NCTC 10094 / 16M): ubiE (Q8YDE4)
- Brucella melitensis biotype 2 (strain ATCC 23457): ubiE (C0RMK3)
- Brucella suis (strain ATCC 23445 / NCTC 10510): ubiE (A9WW74)
- Brucella suis biovar 1 (strain 1330): ubiE (Q8FUZ3)
- Burkholderia ambifaria (strain ATCC BAA-244 / DSM 16087 / CCUG 44356 / LMG 19182 / AMMD) (Burkholderia cepacia (strain AMMD)): ubiE (Q0BBY4)
- Burkholderia ambifaria (strain MC40-6): ubiE (B1YWF9)
- Burkholderia cenocepacia (strain ATCC BAA-245 / DSM 16553 / LMG 16656 / NCTC 13227 / J2315 / CF5610) (Burkholderia cepacia (strain J2315)): ubiE (B4EBC4)
- Burkholderia cenocepacia (strain HI2424): ubiE (A0KAF5)
- Burkholderia lata (strain ATCC 17760 / DSM 23089 / LMG 22485 / NCIMB 9086 / R18194 / 383): ubiE (Q39D13)
- Burkholderia mallei (strain ATCC 23344): ubiE (Q62MP4)
- Burkholderia mallei (strain NCTC 10229): ubiE (A2S8L1)
- Burkholderia mallei (strain NCTC 10247): ubiE (A3MNT8)
- Burkholderia mallei (strain SAVP1): ubiE (A1V753)
- Burkholderia multivorans (strain ATCC 17616 / 249): ubiE (A9AFC0)
- Burkholderia orbicola (strain AU 1054): ubiE (Q1BTN4)
- Burkholderia orbicola (strain MC0-3): ubiE (B1JYJ6)
- Burkholderia pseudomallei (strain 1106a): ubiE (A3NRJ4)
- Burkholderia pseudomallei (strain 1710b): ubiE (Q3JVZ6)
- Burkholderia pseudomallei (strain 668): ubiE (A3N5U8)
- Burkholderia pseudomallei (strain K96243): ubiE (Q63XA0)
- Burkholderia thailandensis (strain ATCC 700388 / DSM 13276 / CCUG 48851 / CIP 106301 / E264): ubiE (Q2T139)
- Burkholderia vietnamiensis (strain G4 / LMG 22486) (Burkholderia cepacia (strain R1808)): ubiE (A4JHS6)
- Caenorhabditis elegans: coq-5 (P34666)
- Campylobacter jejuni (strain RM1221): ubiE (Q5HWE7)
- Campylobacter jejuni subsp. jejuni serotype O:2 (strain ATCC 700819 / NCTC 11168): ubiE (Q9PIH5)
- Campylobacter jejuni subsp. jejuni serotype O:23/36 (strain 81-176): ubiE (A1VY43)
- Campylobacter jejuni subsp. jejuni serotype O:6 (strain 81116 / NCTC 11828): ubiE (A8FKB3)
- Caulobacter sp. (strain K31): ubiE (B0T7D0)
- Caulobacter vibrioides (strain ATCC 19089 / CIP 103742 / CB 15) (Caulobacter crescentus): ubiE (Q9A258)
- Caulobacter vibrioides (strain NA1000 / CB15N) (Caulobacter crescentus): ubiE (B8GVY5)
- Cellvibrio japonicus (strain Ueda107) (Pseudomonas fluorescens subsp. cellulosa): ubiE (B3PH48)
- Cereibacter sphaeroides (strain ATCC 17023 / DSM 158 / JCM 6121 / CCUG 31486 / LMG 2827 / NBRC 12203 / NCIMB 8253 / ATH 2.4.1.) (Rhodobacter sphaeroides): ubiE (Q3IY65)
- Cereibacter sphaeroides (strain ATCC 17025 / ATH 2.4.3) (Rhodobacter sphaeroides): ubiE (A4WVR7)
- Cereibacter sphaeroides (strain ATCC 17029 / ATH 2.4.9) (Rhodobacter sphaeroides): ubiE (A3PFL1)
- Cereibacter sphaeroides (strain KD131 / KCTC 12085) (Rhodobacter sphaeroides): ubiE (B9KQJ8)
- Chromobacterium violaceum (strain ATCC 12472 / DSM 30191 / JCM 1249 / CCUG 213 / NBRC 12614 / NCIMB 9131 / NCTC 9757 / MK): ubiE (Q7NZD3)
- Citrifermentans bemidjiense (strain ATCC BAA-1014 / DSM 16622 / JCM 12645 / Bem) (Geobacter bemidjiensis): ubiE (B5EFL1)
- Citrobacter koseri (strain ATCC BAA-895 / CDC 4225-83 / SGSC4696): ubiE (A8ACY2)
- Coxiella burnetii (strain CbuG_Q212) (Coxiella burnetii (strain Q212)): ubiE (B6J3P6)
- Coxiella burnetii (strain CbuK_Q154) (Coxiella burnetii (strain Q154)): ubiE (B6J676)
- Coxiella burnetii (strain Dugway 5J108-111): ubiE (A9KD75)
- Coxiella burnetii (strain RSA 331 / Henzerling II): ubiE (A9N9F4)
- Coxiella burnetii (strain RSA 493 / Nine Mile phase I): ubiE (Q83A90)
- Cronobacter sakazakii (strain ATCC BAA-894) (Enterobacter sakazakii): ubiE (A7MQL7)
- Cupriavidus metallidurans (strain ATCC 43123 / DSM 2839 / NBRC 102507 / CH34) (Ralstonia metallidurans): ubiE (Q1LRG9)
- Cupriavidus necator (strain ATCC 17699 / DSM 428 / KCTC 22496 / NCIMB 10442 / H16 / Stanier 337) (Ralstonia eutropha): ubiE (Q0KEH6)
- Cupriavidus pinatubonensis (strain JMP 134 / LMG 1197) (Cupriavidus necator (strain JMP 134)): ubiE (Q475X0)
- Cupriavidus taiwanensis (strain DSM 17343 / BCRC 17206 / CCUG 44338 / CIP 107171 / LMG 19424 / R1) (Ralstonia taiwanensis (strain LMG 19424)): ubiE (B2AH07)
- Danio rerio (Zebrafish) (Brachydanio rerio): coq5 (Q66L51)
- Desulfotalea psychrophila (strain LSv54 / DSM 12343): ubiE (Q6ANL3)
- Dictyostelium discoideum (Social amoeba): coq5 (Q54VN2)
- Dinoroseobacter shibae (strain DSM 16493 / NCIMB 14021 / DFL 12): ubiE (A8LNK7)
- Drosophila melanogaster (Fruit fly): Coq5 (Q9VYF8)
- Ectopseudomonas mendocina (strain ymp) (Pseudomonas mendocina): ubiE (A4XPM7)
- Ectopseudomonas oleovorans (Pseudomonas oleovorans): ubiE (Q9Z5E9)
- Edwardsiella ictaluri (strain 93-146): ubiE (C5BCA4)
- Enterobacter sp. (strain 638): ubiE (A4WFY5)
- Erwinia tasmaniensis (strain DSM 17950 / CFBP 7177 / CIP 109463 / NCPPB 4357 / Et1/99): ubiE (B2VG41)
- Escherichia coli (strain 55989 / EAEC): ubiE (B7L996)
- Escherichia coli (strain ATCC 8739 / DSM 1576 / NBRC 3972 / NCIMB 8545 / WDCM 00012 / Crooks): ubiE (B1IW72)
- Escherichia coli (strain K12 / DH10B): ubiE (B1XAJ7)
- Escherichia coli (strain K12 / MC4100 / BW2952): ubiE (C5A009)
- Escherichia coli (strain K12): ubiE (P0A887)
- Escherichia coli (strain SE11): ubiE (B6I4H5)
- Escherichia coli (strain SMS-3-5 / SECEC): ubiE (B1LM21)
- Escherichia coli (strain UTI89 / UPEC): ubiE (Q1R477)
- Escherichia coli O127:H6 (strain E2348/69 / EPEC): ubiE (B7UNG3)
- Escherichia coli O139:H28 (strain E24377A / ETEC): ubiE (A7ZU40)
- Escherichia coli O157:H7: ubiE (P0A888)
- Escherichia coli O157:H7 (strain EC4115 / EHEC): ubiE (B5YY82)
- Escherichia coli O17:K52:H18 (strain UMN026 / ExPEC): ubiE (B7NFD6)
- Escherichia coli O1:K1 / APEC: ubiE (A1AI22)
- Escherichia coli O45:K1 (strain S88 / ExPEC): ubiE (B7MHC0)
- Escherichia coli O6:H1 (strain CFT073 / ATCC 700928 / UPEC): ubiE (Q8FBJ0)
- Escherichia coli O6:K15:H31 (strain 536 / UPEC): ubiE (Q0TAM1)
- Escherichia coli O7:K1 (strain IAI39 / ExPEC): ubiE (B7NV33)
- Escherichia coli O8 (strain IAI1): ubiE (B7M638)
- Escherichia coli O81 (strain ED1a): ubiE (B7N2E1)
- Escherichia coli O9:H4 (strain HS): ubiE (A8A6U0)
- Escherichia fergusonii (strain ATCC 35469 / DSM 13698 / CCUG 18766 / IAM 14443 / JCM 21226 / LMG 7866 / NBRC 102419 / NCTC 12128 / CDC 0568-73): ubiE (B7LU01)
- Francisella philomiragia subsp. philomiragia (strain ATCC 25017 / CCUG 19701 / FSC 153 / O#319-036): ubiE (B0TZP1)
- Francisella tularensis subsp. holarctica (strain FTNF002-00 / FTA): ubiE (A7NAA1)
- Francisella tularensis subsp. holarctica (strain LVS): ubiE (Q2A524)
- Francisella tularensis subsp. holarctica (strain OSU18): ubiE (Q0BNE2)
- Francisella tularensis subsp. mediasiatica (strain FSC147): ubiE (B2SFA2)
- Francisella tularensis subsp. novicida (strain ATCC 15482 / CCUG 33449 / U112): ubiE (A0Q549)
- Francisella tularensis subsp. tularensis (strain FSC 198): ubiE (Q14GU4)
- Francisella tularensis subsp. tularensis (strain SCHU S4 / Schu 4): ubiE (Q5NFE1)
- Francisella tularensis subsp. tularensis (strain WY96-3418): ubiE (A4IXH9)
- Gallus gallus (Chicken): COQ5 (Q5ZLL5)
- Geobacter sp. (strain M21): ubiE (C6E4U6)
- Geobacter sulfurreducens (strain ATCC 51573 / DSM 12127 / PCA): ubiE (Q74EU2)
- Geotalea daltonii (strain DSM 22248 / JCM 15807 / FRC-32) (Geobacter daltonii): ubiE (B9LZA9)
- Geotalea uraniireducens (strain Rf4) (Geobacter uraniireducens): ubiE (A5GA37)
- Gillisella ampelina (strain ATCC BAA-846 / DSM 112012 / S4) (Agrobacterium vitis): ubiE (B9JZF4)
- Haemophilus ducreyi (strain 35000HP / ATCC 700724): ubiE (P59911)
- Hahella chejuensis (strain KCTC 2396): ubiE (Q2SN12)
- Homo sapiens (Human): COQ5 (Q5HYK3)
- Hydrogenovibrio crunogenus (strain DSM 25203 / XCL-2) (Thiomicrospira crunogena): ubiE (Q31IM5)
- Idiomarina loihiensis (strain ATCC BAA-735 / DSM 15497 / L2-TR): ubiE (Q5QYG2)
- Klebsiella pneumoniae subsp. pneumoniae (strain ATCC 700721 / MGH 78578): ubiE (A6TGL3)
- Klebsiella variicola (strain 342) (Klebsiella pneumoniae): ubiE (B5XYI1)
- Laribacter hongkongensis (strain HLHK9): ubiE (C1DCV3)
- Legionella pneumophila (strain Corby): ubiE (A5II90)
- Legionella pneumophila (strain Lens): ubiE (Q5WSQ8)
- Legionella pneumophila (strain Paris): ubiE (Q5X0X6)
- Legionella pneumophila subsp. pneumophila (strain Philadelphia 1 / ATCC 33152 / DSM 7513): ubiE (Q5ZRH9)
- Leishmania donovani: P55905
- Marinomonas sp. (strain MWYL1): ubiE (A6VTA1)
- Mesorhizobium japonicum (strain LMG 29417 / CECT 9101 / MAFF 303099) (Mesorhizobium loti (strain MAFF 303099)): ubiE (Q98GV1)
- Methylobacterium nodulans (strain LMG 21967 / CNCM I-2342 / ORS 2060): ubiE (B8IJ00)
- Methylococcus capsulatus (strain ATCC 33009 / NCIMB 11132 / Bath): ubiE (Q606J9)
- Mus musculus (Mouse): Coq5 (Q9CXI0)
- Neisseria gonorrhoeae (strain ATCC 700825 / FA 1090): ubiE (Q5F9R9)
- Neisseria gonorrhoeae (strain NCCP11945): ubiE (B4RK11)
- Neisseria meningitidis serogroup A / serotype 4A (strain DSM 15465 / Z2491): ubiE (Q9JV83)
- Neisseria meningitidis serogroup B (strain ATCC BAA-335 / MC58): ubiE (Q9K075)
- Neisseria meningitidis serogroup C (strain 053442): ubiE (A9M3A0)
- Neisseria meningitidis serogroup C / serotype 2a (strain ATCC 700532 / DSM 15464 / FAM18): ubiE (A1KT06)
- Nitrobacter hamburgensis (strain DSM 10229 / NCIMB 13809 / X14): ubiE (Q1QS47)
- Nitrosomonas europaea (strain ATCC 19718 / CIP 103999 / KCTC 2705 / NBRC 14298): ubiE (Q81ZZ8)
- Nitrosospira multiformis (strain ATCC 25196 / NCIMB 11849 / C 71): ubiE (Q2Y6R0)
- Oryza sativa subsp. japonica (Rice): COQ5 (Q5JNC0)
- Paraburkholderia phymatum (strain DSM 17167 / CIP 108236 / LMG 21445 / STM815) (Burkholderia phymatum): ubiE (B2JCU8)
- Paraburkholderia phytofirmans (strain DSM 17436 / LMG 22146 / PsJN) (Burkholderia phytofirmans): ubiE (B2SX35)
- Paraburkholderia xenovorans (strain LB400): ubiE (Q145P0)
- Paracoccus denitrificans (strain Pd 1222): ubiE (A1BAN1)
- Pasteurella multocida (strain Pm70): ubiE (Q9CKD6)
- Pectobacterium atrosepticum (strain SCRI 1043 / ATCC BAA-672) (Erwinia carotovora subsp. atroseptica): ubiE (Q6DAQ7)
- Pectobacterium carotovorum subsp. carotovorum (strain PC1): ubiE (C6DI77)
- Phenylobacterium zucineum (strain HLK1): ubiE (B4RC42)
- Photorhabdus laumondii subsp. laumondii (strain DSM 15139 / CIP 105565 / TT01) (Photorhabdus luminescens subsp. laumondii): ubiE (Q7MZ81)
- Pongo abelii (Sumatran orangutan) (Pongo pygmaeus abelii): COQ5 (Q5RBK6)
- Proteus mirabilis (strain HI4320): ubiE (B4EWC9)
- Pseudoalteromonas translucida (strain TAC 125): ubiE (Q3IJV7)
- Pseudomonas aeruginosa (strain ATCC 15692 / DSM 22644 / CIP 104116 / JCM 14847 / LMG 12228 / 1C / PRS 101 / PAO1): ubiE (Q9HUC0)
- Pseudomonas aeruginosa (strain LESB58): ubiE (B7V3F6)
- Pseudomonas aeruginosa (strain UCBPP-PA14): ubiE (Q02EV4)
- Pseudomonas entomophila (strain DSM 28517 / CCUG 61470 / CECT 7985 / L48): ubiE (Q1I3T0)
- Pseudomonas fluorescens (strain Pf0-1): ubiE (Q3KJC5)
- Pseudomonas fluorescens (strain SBW25): ubiE (C3K8U4)
- Pseudomonas paraeruginosa (strain DSM 24068 / PA7) (Pseudomonas aeruginosa (strain PA7)): ubiE (A6VDI6)
- Pseudomonas putida (Arthrobacter siderocapsulatus): ubiE (Q9Z439)
- Pseudomonas putida (strain ATCC 47054 / DSM 6125 / CFBP 8728 / NCIMB 11950 / KT2440): ubiE (Q88D17)
- Pseudomonas putida (strain ATCC 700007 / DSM 6899 / JCM 31910 / BCRC 17059 / LMG 24140 / F1): ubiE (A5WA45)
- Pseudomonas putida (strain GB-1): ubiE (B0KM36)
- Pseudomonas putida (strain W619): ubiE (B1J2S8)
- Pseudomonas savastanoi pv. phaseolicola (strain 1448A / Race 6) (Pseudomonas syringae pv. phaseolicola (strain 1448A / Race 6)): ubiE (Q48PJ4)
- Pseudomonas syringae pv. syringae (strain B728a): ubiE (Q4ZZG3)
- Pseudomonas syringae pv. tomato (strain ATCC BAA-871 / DC3000): ubiE (Q87UZ2)
- Psychromonas ingrahamii (strain DSM 17664 / CCUG 51855 / 37): ubiE (A1SRS4)
- Ralstonia nicotianae (strain ATCC BAA-1114 / GMI1000) (Ralstonia solanacearum): ubiE (Q8Y278)
- Ralstonia pickettii (strain 12J): ubiE (B2UFG8)
- Rattus norvegicus (Rat): Coq5 (Q4G064)
- Rhizobium etli (strain ATCC 51251 / DSM 11541 / JCM 21823 / NBRC 15573 / CFN 42): ubiE (Q2KDB0)
- Rhizobium etli (strain CIAT 652): ubiE (B3PZ92)
- Rhizobium johnstonii (strain DSM 114642 / LMG 32736 / 3841) (Rhizobium leguminosarum bv. viciae): ubiE (Q1MME0)
- Rhizobium leguminosarum bv. trifolii (strain WSM2304): ubiE (B5ZYK8)
- Rhizobium meliloti (strain 1021) (Ensifer meliloti) (Sinorhizobium meliloti): ubiE (Q92SK7)
- Rhizobium rhizogenes (strain K84 / ATCC BAA-868) (Agrobacterium radiobacter): ubiE (B9J7S8)
- Rhodopseudomonas palustris (strain ATCC BAA-98 / CGA009): ubiE (Q6NDM2)
- Rhodopseudomonas palustris (strain BisB5): ubiE (Q13EN8)
- Rhodopseudomonas palustris (strain HaA2): ubiE (Q2J2H9)
- Rhodopseudomonas palustris (strain TIE-1): ubiE (B3Q619)
- Rickettsia africae (strain ESF-5): ubiE (C3PLF4)
- Rickettsia akari (strain Hartford): ubiE (A8GPI0)
- Rickettsia bellii (strain OSU 85-389): ubiE (A8GXR2)
- Rickettsia bellii (strain RML369-C): ubiE (Q1RJY5)
- Rickettsia canadensis (strain McKiel): ubiE (A8EZP4)
- Rickettsia conorii (strain ATCC VR-613 / Malish 7): ubiE (Q92GT5)
- Rickettsia felis (strain ATCC VR-1525 / URRWXCal2) (Rickettsia azadi): ubiE (Q4UMW4)
- Rickettsia massiliae (strain Mtu5): ubiE (A8F2G9)
- Rickettsia peacockii (strain Rustic): ubiE (C4K2K3)
- Rickettsia prowazekii (strain Madrid E): ubiE (Q9ZCP3)
- Rickettsia rickettsii (strain Iowa): ubiE (B0BUT9)
- Rickettsia rickettsii (strain Sheila Smith): ubiE (A8GT99)
- Rickettsia typhi (strain ATCC VR-144 / Wilmington): ubiE (Q68W57)
- Roseobacter denitrificans (strain ATCC 33942 / OCh 114) (Erythrobacter sp. (strain OCh 114)) (Roseobacter denitrificans): ubiE (Q16DL1)
- Rubrivivax gelatinosus (strain NBRC 100245 / IL144): ubiE (Q9JPD1)
- Ruegeria sp. (strain TM1040) (Silicibacter sp.): ubiE (Q1GC56)
- Saccharomyces cerevisiae (strain ATCC 204508 / S288c) (Baker's yeast): COQ5 (P49017)
- Saccharophagus degradans (strain 2-40 / ATCC 43961 / DSM 17024): ubiE (Q21H69)
- Salmonella agona (strain SL483): ubiE (B5EZU8)
- Salmonella arizonae (strain ATCC BAA-731 / CDC346-86 / RSK2980): ubiE (A9MIY3)
- Salmonella choleraesuis (strain SC-B67): ubiE (Q57HN8)
- Salmonella dublin (strain CT_02021853): ubiE (B5FNW6)
- Salmonella enteritidis PT4 (strain P125109): ubiE (B5QW73)
- Salmonella gallinarum (strain 287/91 / NCTC 13346): ubiE (B5RFM8)
- Salmonella heidelberg (strain SL476): ubiE (B4TBR3)
- Salmonella newport (strain SL254): ubiE (B4SZ73)
- Salmonella paratyphi A (strain AKU_12601): ubiE (B5BIX9)
- Salmonella paratyphi A (strain ATCC 9150 / SARB42): ubiE (Q5PKP4)
- Salmonella paratyphi B (strain ATCC BAA-1250 / SPB7): ubiE (A9MY97)
- Salmonella paratyphi C (strain RKS4594): ubiE (C0Q3E1)
- Salmonella schwarzengrund (strain CVM19633): ubiE (B4TNX9)
- Salmonella typhi: ubiE (P0A2K6)
- Salmonella typhimurium (strain LT2 / SGSC1412 / ATCC 700720): ubiE (P0A2K5)
- Schizosaccharomyces pombe (strain 972 / ATCC 24843) (Fission yeast): coq5 (P87230)
- Serratia proteamaculans (strain 568): ubiE (A8G8B8)
- Shewanella amazonensis (strain ATCC BAA-1098 / SB2B): ubiE (A1SAJ8)
- Shewanella baltica (strain OS155 / ATCC BAA-1091): ubiE (A3D9F2)
- Shewanella baltica (strain OS185): ubiE (A6WIE9)
- Shewanella baltica (strain OS195): ubiE (A9KYL8)
- Shewanella baltica (strain OS223): ubiE (B8E6B6)
- Shewanella denitrificans (strain OS217 / ATCC BAA-1090 / DSM 15013): ubiE (Q12S23)
- Shewanella frigidimarina (strain NCIMB 400): ubiE (Q088H8)
- Shewanella halifaxensis (strain HAW-EB4): ubiE (B0TJ16)
- Shewanella loihica (strain ATCC BAA-1088 / PV-4): ubiE (A3QIE1)
- Shewanella oneidensis (strain ATCC 700550 / JCM 31522 / CIP 106686 / LMG 19005 / NCIMB 14063 / MR-1): ubiE (Q8E9R7)
- Shewanella pealeana (strain ATCC 700345 / ANG-SQ1): ubiE (A8H966)
- Shewanella piezotolerans (strain WP3 / JCM 13877): ubiE (B8CI06)
- Shewanella putrefaciens (strain CN-32 / ATCC BAA-453): ubiE (A4Y2Q5)
- Shewanella sediminis (strain HAW-EB3): ubiE (A8G0S7)
- Shewanella sp. (strain ANA-3): ubiE (A0L1M4)
- Shewanella sp. (strain MR-4): ubiE (Q0HEA1)
- Shewanella sp. (strain MR-7): ubiE (Q0HZP7)
- Shewanella sp. (strain W3-18-1): ubiE (A1RP78)
- Shewanella woodyi (strain ATCC 51908 / MS32): ubiE (B1KR07)
- Shigella boydii serotype 18 (strain CDC 3083-94 / BS512): ubiE (B2TVI4)
- Shigella boydii serotype 4 (strain Sb227): ubiE (Q31UF3)
- Shigella dysenteriae serotype 1 (strain Sd197): ubiE (Q32A11)
- Shigella flexneri: ubiE (P0A889)
- Shigella flexneri serotype 5b (strain 8401): ubiE (Q0SZ25)
- Shigella sonnei (strain Ss046): ubiE (Q3YVD2)
- Sinorhizobium fredii (strain NBRC 101917 / NGR234): ubiE (C3MCY6)
- Sinorhizobium medicae (strain WSM419) (Ensifer medicae): ubiE (A6UFF7)
- Stenotrophomonas maltophilia (strain K279a): ubiE (B2FUU6)
- Stenotrophomonas maltophilia (strain R551-3): ubiE (B4SJ34)
- Stutzerimonas stutzeri (strain A1501) (Pseudomonas stutzeri): ubiE (A4VGE5)
- Syntrophotalea carbinolica (strain DSM 2380 / NBRC 103641 / GraBd1) (Pelobacter carbinolicus): ubiE (Q3A209)
- Teredinibacter turnerae (strain ATCC 39867 / T7901): ubiE (C5BRL2)
- Thiobacillus denitrificans (strain ATCC 25259 / T1): ubiE (Q3SM81)
- Vibrio campbellii (strain ATCC BAA-1116): ubiE (A7MTX1)
- Vibrio cholerae serotype O1 (strain ATCC 39315 / El Tor Inaba N16961): ubiE (Q9KVQ6)
- Vibrio cholerae serotype O1 (strain ATCC 39541 / Classical Ogawa 395 / O395): ubiE (A5F4E5)
- Vibrio cholerae serotype O1 (strain M66-2): ubiE (C3LPS5)
- Vibrio parahaemolyticus serotype O3:K6 (strain RIMD 2210633): ubiE (Q87TH4)
- Vibrio vulnificus (strain CMCP6): ubiE (Q8DDP9)
- Vibrio vulnificus (strain YJ016): ubiE (Q7MQ33)
- Wigglesworthia glossinidia brevipalpis: ubiE (Q8D382)
- Wolbachia pipientis wMel: ubiE (Q73HZ4)
- Wolbachia sp. subsp. Drosophila simulans (strain wRi): ubiE (C0R2Q3)
- Xanthomonas campestris pv. campestris (strain ATCC 33913 / DSM 3586 / NCPPB 528 / LMG 568 / P 25): ubiE (Q8P558)
- Xanthomonas citri pv. citri (strain 306): ubiE (Q8PPP2)
- Xanthomonas oryzae pv. oryzae (strain MAFF 311018): ubiE (Q2NYW4)
- Xenopus laevis (African clawed frog): coq5 (Q4V7R3)
- Xylella fastidiosa (strain 9a5c): ubiE (Q9PD92)
- Xylella fastidiosa (strain M12): ubiE (B0U6V1)
- Xylella fastidiosa (strain M23): ubiE (B2IA21)
- Xylella fastidiosa (strain Temecula1 / ATCC 700964): ubiE (Q87DI1)
- Yersinia enterocolitica serotype O:8 / biotype 1B (strain NCTC 13174 / 8081): ubiE (A1JIF2)
- Yersinia pestis: ubiE (Q8D1I3)
- Yersinia pestis (strain Pestoides F): ubiE (A4TR39)
- Yersinia pestis bv. Antiqua (strain Angola): ubiE (A9R431)
- Yersinia pestis bv. Antiqua (strain Antiqua): ubiE (Q1CBG0)
- Yersinia pestis bv. Antiqua (strain Nepal516): ubiE (Q1CNB4)
- Yersinia pseudotuberculosis serotype I (strain IP32953): ubiE (Q66FT0)
- Yersinia pseudotuberculosis serotype IB (strain PB1/+): ubiE (B2K0Y4)
- Yersinia pseudotuberculosis serotype O:1b (strain IP 31758): ubiE (A7FDE0)
- Yersinia pseudotuberculosis serotype O:3 (strain YPIII): ubiE (B1JP75)
- Zymomonas mobilis subsp. mobilis (strain ATCC 31821 / ZM4 / CP4): ubiE (Q9X3X2)
